(Gal)1(Xyl)1(Ser)1 (cpd21606) in ModelSEED biochemistry

KEGG G00155

Formed in:
- UDP-galactose + (Xyl)1(Ser)1 <=> UDP + (Gal)1(Xyl)1(Ser)1 (rxn39535)
Consumed in:
- UDP-galactose + (Gal)1(Xyl)1(Ser)1 <=> UDP + (Gal)2(Xyl)1(Ser)1 (rxn39536)